NAA15: innate immunity interactions
Curated in InnateDB. Organism: Homo sapiens.

Ubiquitination reaction involving NAA15 and UBB (ubiquitination reaction). deubiquitinase assay, T cell, T-lymphocyte cell line, PMID 24816145